RHEA:58188: lycopene elongase/hydratase (dihydrobisanhydrobacterioruberin-forming)

Enzyme classification: EC 2.5.1.150, lycopene elongase/hydratase (dihydrobisanhydrobacterioruberin-forming)
Equation: all-trans-lycopene + dimethylallyl diphosphate + H2O = dihydroisopentenyldehydrorhodopin + diphosphate
Left side:
- all-trans-lycopene [lycopene]: CHEBI:15948; formula C40H56, charge 0; SMILES CC(C)=CCC/C(C)=C/C=C/C(C)=C/C=C/C(C)=C/C=C/C=C(C)/C=C/C=C(C)/C=C/C=C(\C)CCC=C(C)C
- dimethylallyl diphosphate [prenyl diphosphate(3−)]: CHEBI:57623; formula C5H9O7P2, charge -3; SMILES CC(C)=CCOP(=O)([O-])OP(=O)([O-])[O-]
- H2O [water]: CHEBI:15377; formula H2O, charge 0; SMILES O
Right side:
- dihydroisopentenyldehydrorhodopin: CHEBI:87163; formula C45H66O, charge 0; SMILES CC(C)=CCC/C(C)=C/C=C/C(C)=C/C=C/C(C)=C/C=C/C=C(C)/C=C/C=C(C)/C=C/C=C(\C)CC[C@H](CC=C(C)C)C(C)(C)O
- diphosphate [diphosphate(3−)]: CHEBI:33019; formula HO7P2, charge -3; SMILES O=P([O-])([O-])OP(=O)([O-])O
Reaction SMILES (left to right): CC(C)=CCC/C(C)=C/C=C/C(C)=C/C=C/C(C)=C/C=C/C=C(C)/C=C/C=C(C)/C=C/C=C(\C)CCC=C(C)C.CC(C)=CCOP(=O)([O-])OP(=O)([O-])[O-].[H]O[H]>>CC(C)=CCC/C(C)=C/C=C/C(C)=C/C=C/C(C)=C/C=C/C=C(C)/C=C/C=C(C)/C=C/C=C(\C)CC[C@H](CC=C(C)C)C(C)(C)O.O=P([O-])([O-])OP(=O)([O-])O
Status: approved, chemically balanced.
Cross-references: MetaCyc RXN-19167

Enzymes curated in Swiss-Prot (4 proteins, 4 organisms):
- Haloarcula japonica (strain ATCC 49778 / DSM 6131 / JCM 7785 / NBRC 101032 / NCIMB 13157 / TR-1): lyeJ, Lycopene elongase/hydratase (M0L7V9; experimental; PMID:25712483)
- Halobacterium salinarum (strain ATCC 700922 / JCM 11081 / NRC-1) (Halobacterium halobium): lye, Lycopene elongase/hydratase (Q9HPD9; experimental; PMID:21840984)
- Dietzia sp. (strain CQ4): lbtBC, C(50) beta-cyclic carotenoids biosynthesis protein LbtBC (A1XI30; by similarity)
- Haloferax volcanii (strain ATCC 29605 / DSM 3757 / JCM 8879 / NBRC 14742 / NCIMB 2012 / VKM B-1768 / DS2) (Halobacterium volcanii): lye, Lycopene elongase/hydratase (D4GTV9; by similarity)

Literature: PMID:25712483, PMID:17008032, PMID:21840984
